TGF
Organism: Homo sapiens
Source: ICELLNET complex, subfamily

Members (41):
1. ACVR1, ACVR1B, ACVR1C, ACVR2A, ACVR2B, ACVRL1, AMH, AMHR2, BMP10, BMP15, BMP2, BMP4, BMP5, BMP6, BMP7, BMP8A, BMP8B, BMPR1A, BMPR1B, BMPR2, GDF1, GDF10, GDF11, GDF15, GDF2, GDF3, GDF5, GDF6, GDF7, GDF9, GFRAL, INHBA, INHBB, MSTN, NODAL, SCD5, TGFB1, TGFB2, TGFB3, TGFBR1, TGFBR2